stk3 (ZFIN:ZDB-GENE-030131-2845)
Organism: Danio rerio
Type: Gene Ontology causal activity model

Annotated activities:
- stk3 acts causally upstream of or within camera-type eye development [mutant phenotype: PMID 24828882]